hsa-miR-4791
Homo sapiens, DIANA-TarBase

Experimentally supported targets (14):
PGGT1B, CDK2, YWHAG, SLC5A3, NCOA2, HAX1, LCOR, RPRD2, LDHA, CELF1, RASGRP3, MIOS, CLCN3, DVL3
